ANTP-SMACN7 fusion peptide alone induced high linear energy transfer irradiation radiosensitization in non-small cell lung cancer cell lines
ANTP-SMACN7 fusion peptide alone induced high linear energy transfer irradiation radiosensitization in non-small cell lung cancer cell lines. Yi Xie, et al. Cancer Biol Med. 2022 Jul 15;19(7):983-994. PMC9334756, F4

Graphic models of signal pathway illustrations in this study. ANTP-SMACN7, as a SMAC mimic, could enter into cancer cells and inhibit the activity of XIAP and then promote the activation of caspase-3 and caspase-9 in lung cancer cells after irradiation with high linear energy transfer (LET). As a result, apoptosis is increased after high LET radiation. Route 1 in this figure involves significant inhibitory effects in terms of XIAP after combined treatment with ANTP-SMACN7 and high LET IR. Inhibition of XIAP can disrupt the interactions between Linker-BIR2 and caspase-3 (route 2) and between XIAP-BIR3 and caspase-9 (route 3), leading to a relief of XIAP-mediated caspase inhibition, followed by induction increases of apoptosis (route 4). Direct action or access; no direct access; direct inhibition; indetermination inhibition.

Possible Homo sapiens genes, matched automatically to the figure's text: XIAP, DIABLO, ABL2, RERE, BIRC2, BIRC3, GLA, NAT8, GNAO1, GNAI1, GNAI2, GNAI3, GNAT1, GNAT2, GNAT3, GNAZ
